Organism: Escherichia coli O139:H28 (strain E24377A / ETEC)

Member: o-succinylbenzoate synthase, gene menC (EcE24377A_2557), UniProt A7ZP80, EC 4.2.1.113
  (1R,6R)-6-hydroxy-2-succinyl-cyclohexa-2,4-diene-1-carboxylate = 2-succinylbenzoate + H2O [RHEA:10196]
  Cofactors: a divalent metal cation
  Function: Converts 2-succinyl-6-hydroxy-2,4-cyclohexadiene-1-carboxylate (SHCHC) to 2-succinylbenzoate (OSB).
  Evidence for the pathway: by sequence model
Member: 2-succinyl-5-enolpyruvyl-6-hydroxy-3-cyclohexene-1-carboxylate synthase, gene menD (EcE24377A_2560), UniProt A7ZP83, EC 2.2.1.9
  isochorismate + 2-oxoglutarate + H(+) = 5-enolpyruvoyl-6-hydroxy-2-succinyl-cyclohex-3-ene-1-carboxylate + CO2 [RHEA:25593]
  Cofactors: Mg(2+), Mn(2+), thiamine diphosphate
  Function: Catalyzes the thiamine diphosphate-dependent decarboxylation of 2-oxoglutarate and the subsequent addition of the resulting succinic semialdehyde-thiamine pyrophosphate anion to isochorismate to yield 2-succinyl-5-enolpyruvyl-6-hydroxy-3-cyclohexene-1-carboxylate (SEPHCHC).
  Evidence for the pathway: by sequence model
Member: 2-succinyl-6-hydroxy-2,4-cyclohexadiene-1-carboxylate synthase, gene menH (EcE24377A_2559), UniProt A7ZP82, EC 4.2.99.20
  5-enolpyruvoyl-6-hydroxy-2-succinyl-cyclohex-3-ene-1-carboxylate = (1R,6R)-6-hydroxy-2-succinyl-cyclohexa-2,4-diene-1-carboxylate + pyruvate [RHEA:25597]
  Function: Catalyzes a proton abstraction reaction that results in 2,5-elimination of pyruvate from 2-succinyl-5-enolpyruvyl-6-hydroxy-3-cyclohexene-1-carboxylate (SEPHCHC) and the formation of 2-succinyl-6-hydroxy-2,4-cyclohexadiene-1-carboxylate (SHCHC).
  Evidence for the pathway: by sequence model

Sub-pathway: menaquinol from 1,4-dihydroxy-2-naphthoate
Step 2 of 2: Ubiquinone/menaquinone biosynthesis C-methyltransferase UbiE, gene ubiE (EcE24377A_4354), UniProt A7ZU40, EC 2.1.1.163, 2.1.1.201
  a 2-demethylmenaquinol + S-adenosyl-L-methionine = a menaquinol + S-adenosyl-L-homocysteine + H(+) [RHEA:42640]
  a 2-methoxy-6-(all-trans-polyprenyl)benzene-1,4-diol + S-adenosyl-L-methionine = a 5-methoxy-2-methyl-3-(all-trans-polyprenyl)benzene-1,4-diol + S-adenosyl-L-homocysteine + H(+) [RHEA:28286]
  Evidence for the pathway: by sequence model

Pathway: menaquinone biosynthesis (quinol/quinone metabolism) in Escherichia coli O139:H28 (strain E24377A / ETEC).
